Relations of Homo sapiens TPST1 in Comparative Toxicogenomics Database, through Pathway Commons
Pathway Commons computed the links between genes from records about chemicals. Many just mean that two genes share a chemical or a treatment in the cited papers.

TPST1 has its expression controlled by INS [PMID 28628672]; TGFB1 [PMID 30165855].
TPST1 is affected by (-)-epigallocatechin 3-gallate [PMID 22079256]; 17beta-estradiol [PMID 22217510, 30165855]; 3-isobutyl-1-methyl-7H-xanthine [PMID 28628672]; Lactic Acid [PMID 30851411]; acrylamide [PMID 28959563, 32763439]; all-trans-retinoic acid [PMID 20530235, 23724009]; atrazine [PMID 22378314]; benzo[a]pyrene [PMID 27901495]; bisphenol F [PMID 28628672]; calcitriol [PMID 16002434]; carcinogenic agent [PMID 22269147]; cytarabine [PMID 21198554]; dexamethasone [PMID 25047013, 28628672]; glycidyl methacrylate [PMID 36641056]; indometacin [PMID 28628672]; mutagen [PMID 22269147]; norethisterone acetate [PMID 22217510]; potassium chromate [PMID 22079256]; raloxifene hydrochloride [PMID 22217510]; silicon dioxide [PMID 25895662]; sunitinib [PMID 31533062]; tibolone [PMID 22217510]; trichostatin A [PMID 28542535]; urethane [PMID 28818685]; valproic acid [PMID 29154799].